Air Pollutants (part 53 of 72)
Homo sapiens, Comparative Toxicogenomics Database, MeSH D000393

- [Air Pollutants results in increased abundance of [Acrolein co-treated with methacrylaldehyde co-treated with alpha-pinene co-treated with Ozone]] which results in decreased expression of SDCBP mRNA (PMID 32699268)
- [Air Pollutants results in increased abundance of Ozone] which affects the expression of SDCBP mRNA (PMID 35430440)
- [Air Pollutants results in increased abundance of Particulate Matter analog] which results in increased expression of SDCBP2 mRNA (PMID 38156290)
- [Air Pollutants results in increased abundance of Particulate Matter] which results in increased expression of SDCBP2 mRNA (PMID 38156290)
- [Smoke results in increased abundance of Air Pollutants] which results in increased expression of SDCBP2 mRNA (PMID 38245732)
- [Air Pollutants results in increased abundance of [Acrolein co-treated with methacrylaldehyde co-treated with alpha-pinene co-treated with Ozone]] which results in increased oxidation of SDCCAG8 mRNA (PMID 32699268)
- [Air Pollutants results in increased abundance of Particulate Matter] which results in increased expression of SDE2 mRNA (PMID 38156290)
- [Air Pollutants results in increased abundance of Particulate Matter] which results in decreased expression of SDF2 mRNA (PMID 37586242)
- [Air Pollutants results in increased abundance of [Acrolein co-treated with methacrylaldehyde co-treated with alpha-pinene co-treated with Ozone]] which results in increased oxidation of SDF4 mRNA (PMID 32699268)
- [Air Pollutants results in increased abundance of Ozone] which affects the expression of SDF4 mRNA (PMID 35430440)
- [Air Pollutants results in increased abundance of [Acrolein co-treated with methacrylaldehyde co-treated with alpha-pinene co-treated with Ozone]] which results in decreased expression of SDHA mRNA (PMID 32699268)
- [Air Pollutants results in increased abundance of Ozone] which affects the expression of SDHA mRNA (PMID 35430440)
- [Air Pollutants results in increased abundance of Ozone] which affects the expression of SDHAF1 mRNA (PMID 35430440)
- [Air Pollutants results in increased abundance of Particulate Matter] which results in decreased expression of SDHAF1 mRNA (PMID 38200189)
- [Air Pollutants results in increased abundance of Particulate Matter] which results in decreased expression of SDHAF3 mRNA (PMID 37586242)
- [Air Pollutants results in increased abundance of Particulate Matter] which results in decreased expression of SDHAF4 mRNA (PMID 37586242)
- [Air Pollutants results in increased abundance of Particulate Matter] which results in increased expression of SDHAF4 mRNA (PMID 38156290)
- [Air Pollutants results in increased abundance of [Acrolein co-treated with methacrylaldehyde co-treated with alpha-pinene co-treated with Ozone]] which results in decreased expression of SDHB mRNA (PMID 32699268)
- [Air Pollutants results in increased abundance of Ozone] which affects the expression of SDHD mRNA (PMID 35430440)
- [Air Pollutants results in increased abundance of Particulate Matter] which results in decreased expression of SDHD mRNA (PMID 37586242)
- [Smoke results in increased abundance of Air Pollutants] which results in decreased expression of SDR39U1 mRNA (PMID 38245732)
- [Air Pollutants results in increased abundance of Particulate Matter analog] which results in increased expression of SDR42E1 mRNA (PMID 38156290)
- [Air Pollutants results in increased abundance of Particulate Matter] which results in increased expression of SDR42E1 mRNA (PMID 38156290)
- [Air Pollutants results in increased abundance of Particulate Matter analog] which results in increased expression of SDSL mRNA (PMID 38156290)
- [Air Pollutants results in increased abundance of Particulate Matter] which results in increased expression of SDSL mRNA (PMID 38156290)
- [Air Pollutants results in increased abundance of Particulate Matter] which results in decreased expression of SEC11A mRNA (PMID 37586242)
- [Air Pollutants results in increased abundance of Particulate Matter] which results in increased expression of SEC11C mRNA (PMID 38156290)
- [Air Pollutants results in increased abundance of Particulate Matter] which results in decreased expression of SEC13 mRNA (PMID 37586242)
- [Air Pollutants results in increased abundance of [Acrolein co-treated with methacrylaldehyde co-treated with alpha-pinene co-treated with Ozone]] which results in increased oxidation of SEC14L1 mRNA (PMID 32699268)
- [Air Pollutants results in increased abundance of Ozone] which affects the expression of SEC14L1 mRNA (PMID 35430440)
- [Smoke results in increased abundance of Air Pollutants] which results in decreased expression of SEC14L2 mRNA (PMID 38245732)
- [Air Pollutants results in increased abundance of [Acrolein co-treated with methacrylaldehyde co-treated with alpha-pinene co-treated with Ozone]] which results in increased oxidation of SEC16A mRNA (PMID 32699268)
- [Air Pollutants results in increased abundance of Particulate Matter] which results in decreased expression of SEC22A mRNA (PMID 37586242)
- [Air Pollutants results in increased abundance of Particulate Matter] which results in decreased expression of SEC22B mRNA (PMID 37586242)
- [Air Pollutants results in increased abundance of Ozone] which affects the expression of SEC22C mRNA (PMID 35430440)
- [Air Pollutants results in increased abundance of Particulate Matter] which results in decreased expression of SEC22C mRNA (PMID 37586242)
- [Air Pollutants results in increased abundance of Ozone] which affects the expression of SEC23A mRNA (PMID 35430440)
- [Air Pollutants results in increased abundance of Particulate Matter] which results in decreased expression of SEC23A mRNA (PMID 37586242)
- [Air Pollutants results in increased abundance of Particulate Matter] which results in decreased expression of SEC23B mRNA (PMID 37586242)
- [Air Pollutants results in increased abundance of Particulate Matter] which results in increased expression of SEC23B mRNA (PMID 38156290)
- [Air Pollutants results in increased abundance of Ozone] which affects the expression of SEC24A mRNA (PMID 35430440)
- [Air Pollutants results in increased abundance of Particulate Matter] which results in decreased expression of SEC24A mRNA (PMID 37586242)
- [Smoke results in increased abundance of Air Pollutants] which results in decreased expression of SEC24A mRNA (PMID 38245732)
- [Air Pollutants results in increased abundance of Particulate Matter] which results in decreased expression of SEC24B mRNA (PMID 37586242)
- [Air Pollutants results in increased abundance of [Acrolein co-treated with methacrylaldehyde co-treated with alpha-pinene co-treated with Ozone]] which results in increased oxidation of SEC24C mRNA (PMID 32699268)
- [Smoke results in increased abundance of Air Pollutants] which results in decreased expression of SEC24C mRNA (PMID 38245732)
- [Air Pollutants results in increased abundance of Particulate Matter analog] which results in increased expression of SEC24D mRNA (PMID 38156290)
- [Air Pollutants results in increased abundance of Particulate Matter] which results in decreased expression of SEC24D mRNA (PMID 37586242)
- [Air Pollutants results in increased abundance of Particulate Matter] which results in increased expression of SEC24D mRNA (PMID 38156290)
- [Air Pollutants results in increased abundance of Ozone] which affects the expression of SEC31A mRNA (PMID 35430440)
- [Air Pollutants results in increased abundance of [Acrolein co-treated with methacrylaldehyde co-treated with alpha-pinene co-treated with Ozone]] which results in decreased expression of SEC31B mRNA (PMID 32699268)
- [Air Pollutants results in increased abundance of Particulate Matter] which results in increased expression of SEC61A1 mRNA (PMID 38156290)
- [Smoke results in increased abundance of Air Pollutants] which results in increased expression of SEC61A1 mRNA (PMID 38245732)
- [Air Pollutants results in increased abundance of Particulate Matter] which results in decreased expression of SEC61G mRNA (PMID 37586242)
- [Smoke results in increased abundance of Air Pollutants] which results in decreased expression of SEC61G mRNA (PMID 38245732)
- [Air Pollutants results in increased abundance of Ozone] which affects the expression of SECISBP2 mRNA (PMID 35430440)
- [Air Pollutants results in increased abundance of Particulate Matter analog] which results in decreased expression of SECTM1 mRNA (PMID 38156290)
- [Air Pollutants results in increased abundance of Particulate Matter] which results in decreased expression of SECTM1 mRNA (PMID 38156290)
- [Air Pollutants results in increased abundance of [Acrolein co-treated with methacrylaldehyde co-treated with alpha-pinene co-treated with Ozone]] which results in increased oxidation of SEH1L mRNA (PMID 32699268)
- [Air Pollutants results in increased abundance of Particulate Matter] which results in decreased expression of SEH1L mRNA (PMID 37586242)
- [Air Pollutants results in increased abundance of Ozone] which affects the expression of SEL1L mRNA (PMID 35430440)
- [Air Pollutants results in increased abundance of Particulate Matter analog] which results in increased expression of SEL1L3 mRNA (PMID 38156290)
- [Air Pollutants results in increased abundance of Particulate Matter] which results in increased expression of SEL1L3 mRNA (PMID 38156290)
- [Air Pollutants results in increased abundance of [Acrolein co-treated with methacrylaldehyde co-treated with alpha-pinene co-treated with Ozone]] which results in increased oxidation of SELENBP1 mRNA (PMID 32699268)
- [Air Pollutants results in increased abundance of Particulate Matter analog] which results in decreased expression of SELENBP1 mRNA (PMID 38156290)
- [Air Pollutants results in increased abundance of Particulate Matter] which results in decreased expression of SELENBP1 mRNA (PMID 38156290)
- [Air Pollutants results in increased abundance of Particulate Matter] which results in increased expression of SELENBP1 mRNA (PMID 37586242)
- [Air Pollutants results in increased abundance of Particulate Matter] which results in decreased expression of SELENOF mRNA (PMID 37586242)
- [Smoke results in increased abundance of Air Pollutants] which results in increased expression of SELENOF mRNA (PMID 38245732)
- [Air Pollutants results in increased abundance of Particulate Matter] which results in decreased expression of SELENOK mRNA (PMID 37586242)
- [Air Pollutants results in increased abundance of Particulate Matter] which results in decreased expression of SELENOM mRNA (PMID 37586242)
- [Air Pollutants results in increased abundance of Particulate Matter analog] which results in decreased expression of SELENOO mRNA (PMID 38156290)
- [Air Pollutants results in increased abundance of Particulate Matter analog] which results in decreased expression of SELENOP mRNA (PMID 38156290)
- [Air Pollutants results in increased abundance of Particulate Matter] which results in decreased expression of SELENOP mRNA (PMID 37586242, 38156290)
- [Smoke results in increased abundance of Air Pollutants] which results in decreased expression of SELENOP mRNA (PMID 38245732)
- [Air Pollutants results in increased abundance of Particulate Matter] which results in decreased expression of SELENOS mRNA (PMID 37586242)
- [Air Pollutants results in increased abundance of Particulate Matter] which results in increased expression of SELENOS mRNA (PMID 38156290)
- [Smoke results in increased abundance of Air Pollutants] which results in decreased expression of SELENOT mRNA (PMID 38245732)
- [Air Pollutants results in increased abundance of Ozone] which affects the expression of SEMA3B mRNA (PMID 35430440)
- [Air Pollutants results in increased abundance of Particulate Matter analog] which results in decreased expression of SEMA3B mRNA (PMID 38156290)
- [Air Pollutants results in increased abundance of Particulate Matter] which results in decreased expression of SEMA3B mRNA (PMID 38156290)
- [Air Pollutants results in increased abundance of Particulate Matter analog] which results in decreased expression of SEMA3C mRNA (PMID 38156290)
- [Air Pollutants results in increased abundance of Particulate Matter] which results in decreased expression of SEMA3C mRNA (PMID 37586242, 38156290)
- [Smoke results in increased abundance of Air Pollutants] which results in decreased expression of SEMA3C mRNA (PMID 38245732)
- [Air Pollutants results in increased abundance of Particulate Matter analog] which results in decreased expression of SEMA3E mRNA (PMID 38156290)
- [Air Pollutants results in increased abundance of Particulate Matter] which results in decreased expression of SEMA3E mRNA (PMID 38156290)
- [Air Pollutants results in increased abundance of [Acrolein co-treated with methacrylaldehyde co-treated with alpha-pinene co-treated with Ozone]] which results in decreased expression of SEMA3F mRNA (PMID 32699268)
- [Air Pollutants results in increased abundance of Particulate Matter analog] which results in decreased expression of SEMA3F mRNA (PMID 38156290)
- [Air Pollutants results in increased abundance of Particulate Matter] which results in decreased expression of SEMA3F mRNA (PMID 38156290)
- [Air Pollutants results in increased abundance of Particulate Matter] which results in increased expression of SEMA3G mRNA (PMID 37586242)
- [Air Pollutants results in increased abundance of Ozone] which results in increased expression of SEMA4A mRNA (PMID 26035830)
- [Air Pollutants results in increased abundance of Ozone] which affects the expression of SEMA4B mRNA (PMID 35430440)
- [Air Pollutants results in increased abundance of Particulate Matter] which results in decreased expression of SEMA4B mRNA (PMID 38156290)
- [Air Pollutants results in increased abundance of Particulate Matter] which results in increased expression of SEMA4B mRNA (PMID 37586242)
- [Air Pollutants results in increased abundance of Ozone] which affects the expression of SEMA4D mRNA (PMID 35430440)
- [Air Pollutants results in increased abundance of [Acrolein co-treated with methacrylaldehyde co-treated with alpha-pinene co-treated with Ozone]] which results in decreased expression of SEMA4F mRNA (PMID 32699268)
- [Air Pollutants results in increased abundance of Particulate Matter] which results in decreased expression of SEMA4G mRNA (PMID 38156290)
- [Smoke results in increased abundance of Air Pollutants] which results in decreased expression of SEMA5A mRNA (PMID 38245732)
- [Air Pollutants results in increased abundance of Particulate Matter analog] which results in decreased expression of SEMA6B mRNA (PMID 38156290)
- [Air Pollutants results in increased abundance of Particulate Matter] which results in decreased expression of SEMA6B mRNA (PMID 38156290)
- [Air Pollutants results in increased abundance of Particulate Matter] which results in increased expression of SEMA6C mRNA (PMID 37586242)
- [Air Pollutants results in increased abundance of Particulate Matter] which results in decreased expression of SEMA6D mRNA (PMID 26382838)
- [Air Pollutants results in increased abundance of Ozone] which affects the expression of SEMA7A mRNA (PMID 35430440)
- [Air Pollutants results in increased abundance of Ozone] which affects the expression of SENP1 mRNA (PMID 35430440)
- [Air Pollutants results in increased abundance of Ozone] which affects the expression of SENP3 mRNA (PMID 35430440)
- [Air Pollutants results in increased abundance of [Acrolein co-treated with methacrylaldehyde co-treated with alpha-pinene co-treated with Ozone]] which results in decreased expression of SENP6 mRNA (PMID 32699268)
- [Smoke results in increased abundance of Air Pollutants] which results in decreased expression of SENP6 mRNA (PMID 38245732)
- [Air Pollutants results in increased abundance of Ozone] which affects the expression of SEPHS1 mRNA (PMID 35430440)
- [Air Pollutants results in increased abundance of Particulate Matter] which results in increased expression of SEPHS2 mRNA (PMID 38156290)
- [Air Pollutants results in increased abundance of Particulate Matter] which results in increased expression of SEPSECS mRNA (PMID 38156290)
- [Air Pollutants results in increased abundance of Particulate Matter analog] which results in decreased expression of SEPTIN1 mRNA (PMID 38156290)
- [Air Pollutants results in increased abundance of Particulate Matter] which results in decreased expression of SEPTIN1 mRNA (PMID 38156290)
- [Air Pollutants results in increased abundance of Particulate Matter] which results in increased expression of SEPTIN1 mRNA (PMID 37586242)
- [Air Pollutants results in increased abundance of Particulate Matter] which results in decreased expression of SEPTIN10 mRNA (PMID 37586242)
- [Air Pollutants results in increased abundance of Particulate Matter] which results in decreased expression of SEPTIN11 mRNA (PMID 37586242)
- [Air Pollutants results in increased abundance of [Acrolein co-treated with methacrylaldehyde co-treated with alpha-pinene co-treated with Ozone]] which results in increased oxidation of SEPTIN2 mRNA (PMID 32699268)
- [Air Pollutants results in increased abundance of [Acrolein co-treated with methacrylaldehyde co-treated with alpha-pinene co-treated with Ozone]] which results in increased oxidation of SEPTIN4 mRNA (PMID 32699268)
- [Air Pollutants results in increased abundance of Particulate Matter] which results in decreased expression of SEPTIN4 mRNA (PMID 38156290)
- [Smoke results in increased abundance of Air Pollutants] which results in increased expression of SEPTIN5 mRNA (PMID 38245732)
- [Air Pollutants results in increased abundance of Particulate Matter] which results in decreased expression of SEPTIN6 mRNA (PMID 38156290)
- [Air Pollutants results in increased abundance of [Acrolein co-treated with methacrylaldehyde co-treated with alpha-pinene co-treated with Ozone]] which results in increased oxidation of SEPTIN8 mRNA (PMID 32699268)
- [Air Pollutants results in increased abundance of [Acrolein co-treated with methacrylaldehyde co-treated with alpha-pinene co-treated with Ozone]] which affects the expression of SEPTIN9 mRNA (PMID 32699268)
- [Air Pollutants results in increased abundance of [Acrolein co-treated with methacrylaldehyde co-treated with alpha-pinene co-treated with Ozone]] which results in decreased expression of SERAC1 mRNA (PMID 32699268)
- [Air Pollutants results in increased abundance of Particulate Matter] which results in decreased expression of SERAC1 mRNA (PMID 37586242)
- [Air Pollutants results in increased abundance of Ozone] which affects the expression of SERBP1 mRNA (PMID 35430440)
- [Air Pollutants results in increased abundance of Particulate Matter] which results in decreased expression of SERBP1 mRNA (PMID 37586242)
- [Air Pollutants results in increased abundance of [Acrolein co-treated with methacrylaldehyde co-treated with alpha-pinene co-treated with Ozone]] which results in increased expression of SERF2 mRNA (PMID 32699268)
- [Air Pollutants results in increased abundance of [Acrolein co-treated with methacrylaldehyde co-treated with alpha-pinene co-treated with Ozone]] which results in decreased expression of SERHL2 mRNA (PMID 32699268)
- [Air Pollutants results in increased abundance of Ozone] which affects the expression of SERINC1 mRNA (PMID 35430440)
- [Air Pollutants results in increased abundance of Particulate Matter] which results in decreased expression of SERINC1 mRNA (PMID 37586242)
- [Smoke results in increased abundance of Air Pollutants] which results in decreased expression of SERINC1 mRNA (PMID 38245732)
- [Air Pollutants results in increased abundance of Particulate Matter analog] which results in decreased expression of SERINC2 mRNA (PMID 38156290)
- [Air Pollutants results in increased abundance of [Acrolein co-treated with methacrylaldehyde co-treated with alpha-pinene co-treated with Ozone]] which results in increased oxidation of SERINC3 mRNA (PMID 32699268)
- [Air Pollutants results in increased abundance of Ozone] which affects the expression of SERINC3 mRNA (PMID 35430440)
- [Air Pollutants results in increased abundance of Particulate Matter] which results in decreased expression of SERINC3 mRNA (PMID 37586242)
- [Air Pollutants results in increased abundance of Particulate Matter] which results in decreased expression of SERINC5 mRNA (PMID 37586242)
- [Air Pollutants results in increased abundance of Particulate Matter] which results in increased expression of SERINC5 mRNA (PMID 38156290)
- [Air Pollutants results in increased abundance of Ozone] which affects the expression of SERP1 mRNA (PMID 35430440)
- [Air Pollutants results in increased abundance of Particulate Matter] which results in decreased expression of SERP1 mRNA (PMID 37586242)
- [Air Pollutants results in increased abundance of Particulate Matter] which results in increased expression of SERP1 mRNA (PMID 38156290)
- [Air Pollutants results in increased abundance of Particulate Matter] which results in increased expression of SERPINA10 mRNA (PMID 37586242)
- [Smoke results in increased abundance of Air Pollutants] which results in decreased expression of SERPINA3 mRNA (PMID 38245732)
- [Air Pollutants results in increased abundance of Particulate Matter] which results in decreased expression of SERPINA5 mRNA (PMID 38156290)
- [Smoke results in increased abundance of Air Pollutants] which results in decreased expression of SERPINB1 mRNA (PMID 38245732)
- [Air Pollutants results in increased abundance of Ozone] which affects the expression of SERPINB10 mRNA (PMID 35430440)
- [Air Pollutants results in increased abundance of Particulate Matter analog] which results in decreased expression of SERPINB13 mRNA (PMID 38156290)
- [Air Pollutants results in increased abundance of Particulate Matter] which results in decreased expression of SERPINB13 mRNA (PMID 38156290)
- [Air Pollutants results in increased abundance of Particulate Matter analog] which results in increased expression of SERPINB2 mRNA (PMID 38156290)
- [Air Pollutants results in increased abundance of Particulate Matter] which results in increased expression of SERPINB2 mRNA (PMID 26382838, 36685853, 38156290)
- [Air Pollutants results in increased abundance of Particulate Matter analog] which results in increased expression of SERPINB3 mRNA (PMID 38156290)
- [Air Pollutants results in increased abundance of Particulate Matter] which results in decreased expression of SERPINB7 mRNA (PMID 37586242)
- [Smoke results in increased abundance of Air Pollutants] which results in decreased expression of SERPINB7 mRNA (PMID 38245732)
- [Air Pollutants results in increased abundance of Particulate Matter analog] which results in increased expression of SERPINB8 mRNA (PMID 38156290)
- [Air Pollutants results in increased abundance of Particulate Matter] which results in increased expression of SERPINB8 mRNA (PMID 38156290)
- [Air Pollutants results in increased abundance of Ozone] which affects the expression of SERPINB9 mRNA (PMID 35430440)
- [Air Pollutants results in increased abundance of Particulate Matter analog] which results in increased expression of SERPINE1 mRNA (PMID 38156290)
- [Air Pollutants results in increased abundance of Particulate Matter] which results in increased expression of SERPINE1 mRNA (PMID 38156290)
- [Air Pollutants results in increased abundance of Particulate Matter analog] which results in increased expression of SERPINE2 mRNA (PMID 38156290)
- [Air Pollutants results in increased abundance of Particulate Matter] which results in increased expression of SERPINE2 mRNA (PMID 38156290)
- [Air Pollutants results in increased abundance of Particulate Matter analog] which results in decreased expression of SERPINF1 mRNA (PMID 38156290)
- [Air Pollutants results in increased abundance of Particulate Matter] which results in decreased expression of SERPINF1 mRNA (PMID 38156290)
- [Air Pollutants results in increased abundance of Particulate Matter] which results in increased expression of SERPINF1 mRNA (PMID 37586242)
- [Air Pollutants results in increased abundance of Nitrogen Oxides] which affects the methylation of SERPINF2 gene (PMID 34941772)
- [Air Pollutants results in increased abundance of Particulate Matter analog] which results in decreased expression of SERPINF2 mRNA (PMID 38156290)
- [Air Pollutants results in increased abundance of Particulate Matter] which results in decreased expression of SERPINF2 mRNA (PMID 38156290)
- [Air Pollutants results in increased abundance of Particulate Matter] which results in decreased expression of SERPINI1 mRNA (PMID 37586242)
- [Air Pollutants results in increased abundance of Ozone] which affects the expression of SERTAD1 mRNA (PMID 35430440)
- [Air Pollutants results in increased abundance of Particulate Matter] which results in decreased expression of SERTAD1 mRNA (PMID 37586242)
- [Air Pollutants results in increased abundance of Particulate Matter] which results in increased expression of SERTAD1 mRNA (PMID 38156290)
- [Air Pollutants results in increased abundance of Particulate Matter] which results in decreased expression of SERTAD2 mRNA (PMID 37586242)
- [Air Pollutants results in increased abundance of Particulate Matter] which results in decreased expression of SERTAD4 mRNA (PMID 38156290)
- [Air Pollutants results in increased abundance of Particulate Matter] which results in decreased expression of SESN1 mRNA (PMID 37586242)
- [Air Pollutants results in increased abundance of Ozone] which affects the expression of SESN2 mRNA (PMID 35430440)
- [Air Pollutants results in increased abundance of Particulate Matter analog] which results in increased expression of SESN2 mRNA (PMID 38156290)
- [Air Pollutants results in increased abundance of Particulate Matter] which results in increased expression of SESN2 mRNA (PMID 38156290)
- [Air Pollutants results in increased abundance of Particulate Matter analog] which results in decreased expression of SESN3 mRNA (PMID 38156290)
- [Air Pollutants results in increased abundance of Particulate Matter] which results in decreased expression of SESN3 mRNA (PMID 38156290)
- [Air Pollutants results in increased abundance of Particulate Matter] which results in increased expression of SESN3 mRNA (PMID 37586242)
- [Air Pollutants results in increased abundance of Ozone] which affects the expression of SETD1A mRNA (PMID 35430440)
- [Air Pollutants results in increased abundance of Ozone] which affects the expression of SETD1B mRNA (PMID 35430440)
- [Air Pollutants results in increased abundance of Particulate Matter] which results in decreased expression of SETD1B mRNA (PMID 37586242)
- [Air Pollutants results in increased abundance of Ozone] which affects the expression of SETD2 mRNA (PMID 35430440)
- [Air Pollutants results in increased abundance of [Acrolein co-treated with methacrylaldehyde co-treated with alpha-pinene co-treated with Ozone]] which results in decreased expression of and results in increased oxidation of SETD6 mRNA (PMID 32699268)
- [Air Pollutants results in increased abundance of Particulate Matter] which results in decreased expression of SETD7 mRNA (PMID 37586242)
- [Air Pollutants results in increased abundance of Ozone] which affects the expression of SETDB2 mRNA (PMID 35430440)
- [Air Pollutants results in increased abundance of Ozone] which affects the expression of SEZ6 mRNA (PMID 35430440)
- [Air Pollutants results in increased abundance of [Acrolein co-treated with methacrylaldehyde co-treated with alpha-pinene co-treated with Ozone]] which results in decreased expression of and results in increased oxidation of SF1 mRNA (PMID 32699268)
- [Air Pollutants results in increased abundance of Ozone] which affects the expression of SF1 mRNA (PMID 35430440)
- [Air Pollutants results in increased abundance of Particulate Matter] which results in increased expression of SF1 mRNA (PMID 37586242)
- [Smoke results in increased abundance of Air Pollutants] which results in increased expression of SF3B2 mRNA (PMID 38245732)
- [Air Pollutants results in increased abundance of Ozone] which affects the expression of SF3B3 mRNA (PMID 35430440)
- [Air Pollutants results in increased abundance of [Acrolein co-treated with methacrylaldehyde co-treated with alpha-pinene co-treated with Ozone]] which results in increased expression of SF3B4 mRNA (PMID 32699268)
- [Smoke results in increased abundance of Air Pollutants] which results in increased expression of SF3B4 mRNA (PMID 38245732)
- [Air Pollutants results in increased abundance of Particulate Matter] which results in increased expression of SFMBT1 mRNA (PMID 38156290)
- [Smoke results in increased abundance of Air Pollutants] which results in decreased expression of SFN mRNA (PMID 38245732)
- [Air Pollutants results in increased abundance of [Acrolein co-treated with methacrylaldehyde co-treated with alpha-pinene co-treated with Ozone]] which results in decreased expression of SFPQ mRNA (PMID 32699268)
- [Air Pollutants results in increased abundance of Particulate Matter] which results in decreased expression of SFR1 mRNA (PMID 37586242)
- [Air Pollutants results in increased abundance of Particulate Matter analog] which results in decreased expression of SFRP1 mRNA (PMID 38156290)
- [Air Pollutants results in increased abundance of Particulate Matter] which results in decreased expression of SFRP1 mRNA (PMID 38156290)
- [Air Pollutants results in increased abundance of [Acrolein co-treated with methacrylaldehyde co-treated with alpha-pinene co-treated with Ozone]] which results in decreased expression of SFT2D2 mRNA (PMID 32699268)
- [Air Pollutants results in increased abundance of Particulate Matter analog] which results in decreased expression of SFTA1P mRNA (PMID 38156290)
- [Air Pollutants results in increased abundance of Particulate Matter] which results in increased expression of SFTA1P mRNA (PMID 37586242)
